# 100-1
KEGG compound C12405

Properties:
* Formula: C31H34O10
* Exact mass: 566.2152
* Mol weight: 566.59

Reactions:
* Urdamycinone B + dTDP-beta-L-rhodinose <=> 100-1 + dTDP (R06659)
* 100-1 + dTDP-D-olivose <=> Urdamycin B + dTDP (R06660, EC 2.4.1.-)

Pathways:
* Biosynthesis of type II polyketide products (map01057)
* Biosynthesis of secondary metabolites (map01110)

Cross-references:
* PubChem: 582795
* NIKKAJI: J533.514K
